IAA30 regulon
Arabidopsis thaliana, AGRIS AtRegNet

Regulator gene: AT3G62100, indole-3-acetic acid inducible 30

Targets (2):
- PHV (AT1G30490), Homeobox-leucine zipper family protein / lipid-binding START domain-containing protein: direct, Taylor-Teeples et al. 2014, PMID 25533953
- BLH3 (AT1G75410), BEL1-like homeodomain 3: direct, Taylor-Teeples et al. 2014, PMID 25533953
